LY 306740
organism not stated, Comparative Toxicogenomics Database, MeSH C102280

Interactions in context:
- LY 306740 binds to and results in decreased activity of TACR1 protein (PMID 11458534)
